Model for the role of PDE4 in the promotion of angiogenesis
PDE4 Subtypes in Cancer. Samuel Hsien Lai, et al. Oncogene. ;39(19):3791-3802. PMC7444459, Figure 2

PDE4 upregulation is a late event in many cancer cells preceded by the following steps: 1) A mitogen activates cAMP in cancer cells. 2) cAMP inhibits the PI3K/AKT pathway. 3) Inhibition of the PI3K/AKT pathway results in decreased VEGF secretion. 4) Decreased VEGF leads to decreased angiogenesis. 5) Decreased angiogenesis leads to compensatory upregulation of PDE5 through HIF, and subsequent increased activity of the PI3K/AKT pathways and enhanced VEGF secretion and angiogenesis.

Text mining of the figure suggests these Homo sapiens genes: PTPN5, PDE4A, PDE4D, PDE4B, PDE4C, AKT2, AKT3, AKT1, PIK3CA, PIK3CG, PIK3R3, PIK3R4, PIK3CB, PIK3CD, PIK3R5, PIK3R6, VEGFD, VEGFB, PGF, VEGFA, VEGFC
